Pathway figure: Targeting the PI3K pathway for cancer therapy
Paper: Targeting the PI3K pathway for cancer therapy. Navid Sadeghi, et al. Future Med Chem. ;4(9):1153-1169. PMC4276042, Figure 1
Possible Homo sapiens genes, matched automatically to the figure's text: PDK1, PTEN, MDM2, GSK3B, TSC2, TSC1, BAD, BAX, CCND1, RHEB, RAC1, RHOA, EIF4E

Caption: eNOS: Endothelial nitric oxide synthase; GPCR: G protein-coupled receptor; NO: Nitric oxide; PIP: Phosphatidylinositols phosphate.
